Candidate Homo sapiens genes, from OCR of the figure and alias matching: PTCH1, SMO, SHH, CCND1

Caption: Schematic representation of canonical and noncanonical Hh signaling activation in MM. The signaling is triggered by binding of ligand, produced by Hh signaling cells, such as MM cells or BMSCs, to Ptch1 on target cells (canonical or ligand-dependent/ receptor-induced signaling). This leads to inhibition of Ptch1 via cellular internalization and Smo localization on the cell surface. Smo activation leads to nuclear translocation of Gli transcription factors followed by expression of Gli target genes, such as c-myc, cyclin-D1, and Bcl-2. The biologic effect is cell proliferation, with deregulation contributing to tumorigenesis. Abnormal Hh pathway activation occurs also by the mechanisms of activation downstream to Smo (noncanonical or ligand-independent Hh signaling). Genetic alterations or ciliary protein overexpression leading to functional redundancy of Gli transcription factors, crosstalk between Hh signaling, and unrelated pathway are all causes of noncanonical Hh signaling activation. Canonical and noncanonical Hh pathways probably work in parallel, and a multitargeted approach directed against Hh signaling may be a more effective therapeutic strategy.
Paper: Canonical and noncanonical Hedgehog pathway in the pathogenesis of multiple myeloma. Simona Blotta, et al. Blood. 2012 Dec 13;120(25):5002-5013. PMC3525024, Figure 7
Pathway figure: Schematic representation of canonical and noncanonical Hh signaling activation in MM
